# CYP4F3, cytochrome P450, family 4, subfamily F, polypeptide 3 (Homo sapiens)

Lipid-related gene in the LIPID MAPS Proteome Database (LMP002363). Gene ID 4051. UniProt Q08477.

Synonyms: CPF3; CYP4F; LTB4H
Alternate names: docosahexaenoic acid omega-hydroxylase CYP4F3; CYPIVF3; 20-HETE synthase; cytochrome P-450; cytochrome P450 4F3; cytochrome P450-LTB-omega; leukotriene-B4 20-monooxygenase; leukotriene B4 omega hydroxylase; leukotriene-B(4) 20-monooxygenase 2; leukotriene-B(4) omega-hydroxylase 2; 20-hydroxyeicosatetraenoic acid synthase; cytochrome P450, subfamily IVF, polypeptide 3 (leukotriene B4 omega hydroxylase)
Map Location: 19p13.2
EC Number: 1.14.13.199
Summary: This gene, CYP4F3, encodes a member of the cytochrome P450 superfamily of enzymes. The cytochrome P450 proteins are monooxygenases which catalyze many reactions involved in drug metabolism and synthesis of cholesterol, steroids and other lipids. This protein localizes to the endoplasmic reticulum. The enzyme starts the process of inactivating and degrading leukotriene B4, a potent mediator of inflammation. This gene is part of a cluster of cytochrome P450 genes on chromosome 19. Another member of this family, CYP4F8, is approximately 18 kb away. Three transcript variants encoding two different isoforms have been found for this gene. [provided by RefSeq, Nov 2010]
Catalytic Activity: (5Z,8Z,11Z,14Z)-icosatetraenoate + NADPH + O(2) = (5Z,8Z,11Z,14Z)-20-hydroxyicosa-5,8,11,14-tetraenoate + NADP(+) + H(2)O. {ECO
Catalytic Activity: (6Z,8E,10E,14Z)-(5S,12R)-5,12-dihydroxyicosa- 6,8,10,14-tetraenoate + NADPH + O(2) = (6Z,8E,10E,14Z)-(5S,12R)- 5,12,20-trihydroxyicosa-6,8,10,14-tetraenoate + NADP(+) + H(2)O.
Catalytic Activity: Docosahexaenoate + NADPH + O(2) = 22- hydroxydocosahexaenoate + NADP(+) + H(2)O.
Cofactor: Name=heme; Xref=ChEBI
Enzyme Regulation: Inhibited by carbon monoxide (CO).
Function: Isoform CYP4F3A
Function: Isoform CYP4F3B
Pathway: Lipid metabolism; leukotriene B4 degradation.
Similarity: Belongs to the cytochrome P450 family.
Subcellular Location: Endoplasmic reticulum membrane {ECO
Tissue Specificity: Isoform CYP4F3A is expressed in the polymorphonuclear leukocytes as well as leukocytes and bone marrow. Isoform CYP4F3B is selectively expressed in liver and kidney and is also the predominant CYP4F isoform in trachea and tissues of the gastrointestinal tract.
Reactome pathways: Eicosanoids; Miscellaneous substrates; Synthesis of Leukotrienes (LT) and Eoxins (EX)
GO function: alpha-tocopherol omega-hydroxylase activity (IEA); heme binding (IEA); iron ion binding (IEA); leukotriene-B4 20-monooxygenase activity (IEA); monooxygenase activity (TAS)
GO process: arachidonic acid metabolic process (TAS); icosanoid metabolic process (TAS); leukotriene metabolic process (TAS); small molecule metabolic process (TAS); xenobiotic metabolic process (TAS)
GO component: endoplasmic reticulum membrane (TAS); integral component of membrane (IEA)
Domains: Cytochrome P450; Cytochrome P450, E-class, group I; Cytochrome P450, conserved site